MNXR174687: monosaccharide-transporting ATPase

Reaction: H(+) (MNXM1) [side 1] + ADP (MNXM40333) [side 1] + beta-D-xylose (MNXM5071) [side 1] + phosphate (MNXM9) [side 1] = ATP (MNXM3) [side 1] + beta-D-xylose (MNXM5071) [side 2] + H2O (WATER) [side 1]
Mass and charge balanced. Transport between compartments.
Compounds:
- H(+) (MNXM1; mnx:PROTON), H, charge 1, SMILES [H+]
- ADP (MNXM40333; chebi:456216), C10H12N5O10P2, charge -3, SMILES NC1=NC=NC2=C1N=CN2[C@@H]1O[C@H](COP(=O)([O-])OP(=O)([O-])[O-])[C@@H](O)[C@H]1O
- beta-D-xylose (MNXM5071; chebi:28161), C5H10O5, charge 0, SMILES O[C@@H]1[C@@H](O)[C@H](O)OC[C@H]1O
- phosphate (MNXM9; chebi:43474), HO4P, charge -2, SMILES [H]OP(=O)([O-])[O-]
- ATP (MNXM3; chebi:30616), C10H12N5O13P3, charge -4, SMILES NC1=NC=NC2=C1N=CN2[C@@H]1O[C@H](COP(=O)([O-])OP(=O)([O-])OP(=O)([O-])[O-])[C@@H](O)[C@H]1O
- H2O (WATER; mnx:WATER), H2O, charge 0, SMILES [H]O[H]
EC numbers: 3.6.3.17 (Transferred entry: 7.5.2.8)

The same reaction in each source database:
- ModelSEED rxn18365 (monosaccharide-transporting ATPase; 3.6.3.17-RXN.ce.metaexp.BETA-D-XYLOSE_BETA-D-XYLOSE; ATP phosphohydrolase (monosaccharide-importing)): H2O [inside] + ATP [inside] + beta-D-Xylose [outside] = ADP [inside] + Phosphate [inside] + H+ [inside] + beta-D-Xylose [inside]
